# GOLGA6C
Organism: Homo sapiens
Identifier: A6NDK9
Protein name: Golgin subfamily A member 6C

Regulation collected from pathway and interaction resources:
- AR (Androgen receptor) regulates transcription of GOLGA6C [HTRIdb; PMID 20610535]
- hsa-miR-23a-3p targets the mRNA of GOLGA6C [miRTarBase; PMID 37372085]
- hsa-miR-23b-3p targets the mRNA of GOLGA6C [miRTarBase; PMID 37372085]

Intercellular roles and location: intracellular